Dietary Spray-Dried Porcine Plasma Reduces Neuropathological Alzheimer’s Disease Hallmarks in SAMP8 Mice
Dietary Spray-Dried Porcine Plasma Reduces Neuropathological Alzheimer’s Disease Hallmarks in SAMP8 Mice. Cristina Rosell-Cardona, et al. Nutrients. 2021 Jul;13(7):2369. PMC8308893, F6

Representative scheme of the effects of SDP on AD hallmarks. SDP supplementation decreases the aberrant APP processing pathway and the hyperphosphorylation of tau. These preventive effects are accompanied by a reduction in the neuroinflammation and an attenuation in the activated microglia. APP: amyloid precursor protein, Arg1: arginase1, Aβ40: β-Amyloid 1-40, BACE1: β-secretase, CDK5: cyclin-dependent kinase 5, GSK3β: glycogen synthase kinase 3β, NFT: neurofibrillary tangles, P: phosphorylation, Trem2: triggering receptor expressed on myeloid cells 2, Ym1: chitinase-like protein 3 (Chil3).

Possible Homo sapiens genes, matched automatically to the figure's text: ARG1, TREM2, BACE1, CDK5, GSK3B
